mmu-miR-450a-5p
Mus musculus, miRTarBase

Content: experimentally tested microRNA to target interactions; genes are those of the organism named

Weak evidence from HITS-CLIP, PMID 23142080 (3):
- Cep97 (centrosomal protein 97)
- Dusp10 (dual specificity phosphatase 10)
- Pmepa1 (prostate transmembrane protein, androgen induced 1)
